MNXR187468: alpha-N-acetylglucosaminidase

Reaction: ALPHA_ACETYLGLUCOSAMINIDES + H2O = Alcohol + N-acetyl-alpha-D-glucosamine
Not balanced or not checked.
Compounds:
- ALPHA_ACETYLGLUCOSAMINIDES (MNXM491412; seedM:cpd22268), C8H14NO6*, charge 0, SMILES [*]O[C@H]1O[C@H](CO)[C@@H](O)[C@H](O)[C@H]1NC(C)=O
- H2O (WATER; mnx:WATER), H2O, charge 0, SMILES [H]O[H]
- Alcohol (MNXM730847; seedM:cpd00057), HO*, charge 0, SMILES [*]O[H]
- N-acetyl-alpha-D-glucosamine (MNXM97255; chebi:44278), C8H15NO6, charge 0, SMILES CC(=O)N[C@@H]1[C@@H](O)[C@H](O)[C@@H](CO)O[C@@H]1O
EC numbers: 3.2.1.50 (alpha-N-acetylglucosaminidase)

The same reaction in each source database:
- ModelSEED rxn47483: H2O + ALPHA_ACETYLGLUCOSAMINIDES = Alcohol + N-acetyl-alpha-D-glucosamine
